Drug: Rotoxamine (USAN/INN)
KEGG drug D05769

Properties
  Formula: C16H19ClN2O
  Exact mass: 290.1186
  Mol weight: 290.79

Efficacy
  Antihistaminic

Targets
  HRH1

Pathways of the targets
  Neuroactive ligand-receptor interaction (hsa04080)
  Inflammatory mediator regulation of TRP channels (hsa04750)

Classification
  Target-based classification of drugs > G Protein-coupled receptors > Rhodopsin family > Histamine > HRH1

Cross-references
  CAS: 5560-77-0
  PubChem: 47207430
  LigandBox: D05769
  NIKKAJI: J7.994D
